Pathway figure: Different signaling pathways and epigenetic mechanisms that have been deregulated during TNBC progression and growth, contributing to stemness
Paper: Endorsement of TNBC Biomarkers in Precision Therapy by Nanotechnology. Aiswarya Chaudhuri, et al. Cancers (Basel). 2023 May;15(9). PMC10177107, F1
Text mining of the figure suggests these Homo sapiens genes: PTEN, MTOR, BRCA2, BRCA1, ATR, ATM

Caption: Different signaling pathways and epigenetic mechanisms that have been deregulated during TNBC progression and growth, contributing to stemness. Tyrosine kinase receptors promote tumorigenesis through Ras and the PI3K/AKT/mTOR signaling pathway. ERK phosphorylation, the activation of STAT, and the PI3K/AKT/mTOR pathway promote EMT, and regulate the proliferation, migration, and invasion of cancer cells. The activation of NF-κβ and the SMAD pathway promote the survival and self-renewal of genes. In the cytoplasm, the androgen receptor (AR) binds with the chaperone proteins and undergoes phosphorylation, which promotes the transcription of target genes in the nucleus. Within the nucleus, at the genetic level, the BRCA1/2, and p53 mutation, promote TNBC progression. PD-1/PD-L1 signaling suppresses CD8+ T activation, which in turn results in a tumor microenvironment and decreases tumor-infiltrating lymphocytes. The inactivation of PTEN, and FOXO, promote the PI3K/AKT/mTOR signaling pathway
